3-oxo-(23Z,26Z,29Z,32Z)-octatriacontatetraenoyl-CoA (cpd40422) in ModelSEED biochemistry

formula C59H96N7O18P3S, charge -4; SMILES CCCCC/C=C\C/C=C\C/C=C\C/C=C\CCCCCCCCCCCCCCCCCCCC(=O)CC(=O)SCCNC(=O)CCNC(=O)[C@H](O)C(C)(C)COP(=O)([O-])OP(=O)([O-])OC[C@H]1O[C@@H](n2cnc3c(N)ncnc32)[C@H](O)[C@@H]1OP(=O)([O-])[O-]; InChIKey AHHDQEJMPXMIQP-WMVBGHTASA-J

Synonyms: (23Z,26Z,29Z,32Z)-3-ketooctatriacontatetraenoyl-CoA(4-); (23Z,26Z,29Z,32Z)-3-ketooctatriacontatetraenoyl-coenzyme A(4-); (23Z,26Z,29Z,32Z)-3-oxooctatriacontatetraenoyl-coenzyme A(4-); 3'-phosphonatoadenosine 5'-{3-[(3R)-3-hydroxy-2,2-dimethyl-4-({3-[(2-{[(23Z,26Z,29Z,32Z)-3-oxooctatriaconta-23,26,29,32-tetraenoyl]sulfanyl}ethyl)amino]-3-oxopropyl}amino)-4-oxobutyl] diphosphate}; 3-keto-(23Z,26Z,29Z,32Z)-octatriacontatetraenoyl-CoA(4-); 3-oxo-(23Z,26Z,29Z,32Z)-octatriacontatetraenoyl-CoA(4-); 3-oxo-C38:4(omega-6)-CoA(4-); 3-oxo-all-cis-(omega-6)-octatriacontatetraenoyl-CoA(4-)

ChEBI 74294

Formed in:
- H+ + Malonyl-CoA + (21Z,24Z,27Z,30Z)-hexatriacontatetraenoyl-CoA <=> CoA + CO2 + 3-oxo-(23Z,26Z,29Z,32Z)-octatriacontatetraenoyl-CoA (rxn50573)
Consumed in:
- NADPH + H+ + 3-oxo-(23Z,26Z,29Z,32Z)-octatriacontatetraenoyl-CoA <=> NADP + (3R)-hydroxy-(23Z,26Z,29Z,32Z)-octatriacontatetraenoyl-CoA (rxn50983)